Reaction: 8 reduced 2[4Fe-4S]-[ferredoxin] + a 2,3-bis-O-(geranylgeranyl)-sn-glycerol 1-phospholipid = 8 oxidized 2[4Fe-4S]-[ferredoxin] + a 2,3-bis-O-phytanyl-sn-glycerol 1-phospholipid
Not balanced or not checked.
Compounds:
- reduced 2[4Fe-4S]-[ferredoxin] (MNXM1089883; rheaG:10002)
- a 2,3-bis-O-(geranylgeranyl)-sn-glycerol 1-phospholipid (MNXM148707; chebi:138140), C43H71O6P*, charge -1, SMILES [*]OP(=O)([O-])OC[C@H](COC/C=C(\C)CC/C=C(\C)CC/C=C(\C)CCC=C(C)C)OC/C=C(\C)CC/C=C(\C)CC/C=C(\C)CCC=C(C)C
- oxidized 2[4Fe-4S]-[ferredoxin] (MNXM1089884; rheaG:10004)
- a 2,3-bis-O-phytanyl-sn-glycerol 1-phospholipid (MNXM148708; chebi:138139), C43H87O6P*, charge -1, SMILES [*]OP(=O)([O-])OC[C@H](COCC[C@H](C)CCC[C@H](C)CCC[C@H](C)CCCC(C)C)OCC[C@H](C)CCC[C@H](C)CCC[C@H](C)CCCC(C)C

The same reaction in each source database:
- Rhea: a 2,3-bis-O-phytanyl-sn-glycerol 1-phospholipid + 8 oxidized 2[4Fe-4S]-[ferredoxin] = a 2,3-bis-O-(geranylgeranyl)-sn-glycerol 1-phospholipid + 8 reduced 2[4Fe-4S]-[ferredoxin] + 16 H(+)

Names: 2,3-bis-O-geranylgeranyl-sn-glycero-phospholipid reductase
EC numbers: 1.3.7.11 (2,3-bis-O-geranylgeranyl-sn-glycero-phospholipid reductase)
Source identifiers: Rhea 54324
MetaNetX MNXR170259
